References for The Nanoscale Light-driven ATP Synthesis (NLAS) Family (TC 3.F.4)
============================================================

Amati, A.M., S.U. Moning, S. Javor, S. Schär, S. Deutschmann, J.L. Reymond, and C. von Ballmoos. (2024). Overcoming Protein Orientation Mismatch Enables Efficient Nanoscale Light-Driven ATP Production. ACS Synth Biol 13: 1355-1364.